carbamylhydrazine
Rattus norvegicus, Comparative Toxicogenomics Database, MeSH C010059

Carbamylhydrazine results in increased activity of protein:
- Cyp19a1, Cyp2a1, Cyp3a2 (PMID 19788891)

Carbamylhydrazine results in decreased activity of protein:
- Aoc3 (PMID 10406932)
- Lox (PMID 19524603)

Interactions in context:
- [carbamylhydrazine results in increased activity of CYP19A1 protein] which results in increased abundance of Testosterone metabolite (PMID 19788891)
- [carbamylhydrazine results in decreased activity of CYP2A1 protein] which results in decreased abundance of Testosterone metabolite (PMID 19788891)
- [carbamylhydrazine results in increased activity of CYP2A1 protein] which results in increased abundance of Testosterone metabolite (PMID 19788891)
- [carbamylhydrazine results in increased activity of CYP3A2 protein] which results in increased abundance of Testosterone metabolite (PMID 19788891)

Effects on cell and tissue processes:
- carbamylhydrazine promotes the reaction [4-Aminopyridine results in increased activation of cysteine-type endopeptidase activity], in Hippocampus, Neurons, Cells, Cultured (PMID 25917026)
- carbamylhydrazine results in decreased gamma-aminobutyric acid biosynthetic process, in Hippocampus, Neurons, Cells, Cultured (PMID 25917026)
- KCNIP1 mRNA inhibits the reaction [carbamylhydrazine results in decreased gamma-aminobutyric acid biosynthetic process], in Hippocampus, Neurons, Cells, Cultured (PMID 25917026)
- carbamylhydrazine promotes the reaction [4-Aminopyridine results in increased positive regulation of cell death], in Hippocampus, Neurons, Cells, Cultured (PMID 25917026)
